Type: synthetic organic

Targets:
- TRPC3 [TRPC3] (channel blocker; pIC50 7.7; human; PMID 24453217)
- TRPC6 [TRPC6] (channel blocker; pIC50 8.5; human; PMID 24453217)

Ligand: GSK2833503A